Sco-GEM: Transport (part 2 of 2)
Organism: Streptomyces coelicolor A3(2)
206 reactions and 395 genes.
The model file names no subsystems; reactions are grouped by the subsystem or pathway that their identifiers have in BiGG, VMH, KEGG or MetaCyc, so a group may be only a fragment of its pathway.

104. L-leucine transport via proton symport (LEUt2r)
   H+ [extracellular] + L-Leucine [extracellular] ⇌ H+ [cytoplasm] + L-Leucine [cytoplasm]
   MetaNetX MNXR101058, MNXR101055

105. Lipoate transport via proton symport (LIPOt2)
   H+ [extracellular] + Lipoate [extracellular] → H+ [cytoplasm] + Lipoate [cytoplasm]

106. LPS transport via ABC system (LPSabc)
   ATP [cytoplasm] + H2O [cytoplasm] + Lipopolysaccharide [extracellular] → ADP [cytoplasm] + H+ [cytoplasm] + Lipopolysaccharide [cytoplasm] + Phosphate [cytoplasm]
   Genes: G_SCO0374 or G_SCO1367 or G_SCO2674 or G_SCO3752 or G_SCO5035 or G_SCO5453 or G_SCO5479 or (G_SCO5654 and G_SCO4884)

107. L-lysine transport out via proton antiport (LYSt3r)
   H+ [extracellular] + L-Lysine [cytoplasm] → H+ [cytoplasm] + L-Lysine [extracellular]
   Genes: SC5F8.18
   MetaNetX MNXR101267, MNXR101266

108. D-lyxose transport via ABC system (LYXDabc)
   ATP [cytoplasm] + H2O [cytoplasm] + D-Lyxose [extracellular] → ADP [cytoplasm] + H+ [cytoplasm] + D-Lyxose [cytoplasm] + Phosphate [cytoplasm]

109. L-Lyxose transport via proton symport (LYXt2)
   H+ [extracellular] + L-Lyxose [extracellular] → H+ [cytoplasm] + L-Lyxose [cytoplasm]

110. maltohexaose transport via ABC system (MALTHXabc)
   ATP [cytoplasm] + H2O [cytoplasm] + Maltohexaose [extracellular] → ADP [cytoplasm] + H+ [cytoplasm] + Maltohexaose [cytoplasm] + Phosphate [cytoplasm]
   Genes: SCO2229 and SCO2230 and SCO2231 and SCO4240
   MetaNetX MNXR138566

111. Maltotriose transport via ABC system (MALTTRabc), EC 3.6.3
   ATP [cytoplasm] + H2O [cytoplasm] + Maltotriose [extracellular] → ADP [cytoplasm] + H+ [cytoplasm] + Maltotriose [cytoplasm] + Phosphate [cytoplasm]
   Genes: SCO2229 and SCO2230 and SCO2231 and SCO4240
   MetaNetX MNXR138570

112. maltose transport via ABC system (MALTabc), EC 3.6.3.19
   ATP [cytoplasm] + H2O [cytoplasm] + Maltose [extracellular] → ADP [cytoplasm] + H+ [cytoplasm] + Maltose [cytoplasm] + Phosphate [cytoplasm]
   Genes: SCO2229 and SCO2230 and SCO2231 and SCO4240
   MetaNetX MNXR101362

113. Maltose transport via PEP:PTS (MALTpts), EC 2.7.1.69
   Maltose [extracellular] + Phosphoenolpyruvate [cytoplasm] → Maltose 6'-phosphate [cytoplasm] + Pyruvate [cytoplasm]
   Genes: malX and SC1A8A.10 and SCE19A.06 and SCE19A.07 and SCE22.13c
   MetaNetX MNXR101363

114. L-malate transport out via proton antiport (MALt3)
   H+ [extracellular] + L-Malate [cytoplasm] → H+ [cytoplasm] + L-Malate [extracellular]

115. D-mannose transport via PEP:PTS (MANpts), EC 2.7.1.69
   D-Mannose [extracellular] + Phosphoenolpyruvate [cytoplasm] → D-Mannose 6-phosphate [cytoplasm] + Pyruvate [cytoplasm]
   Genes: malX and SC1A8A.10 and SCE19A.06 and SCE19A.07 and SCE22.13c
   MetaNetX MNXR138580

116. Melibiose transport via ABC system (MELIBabc)
   ATP [cytoplasm] + H2O [cytoplasm] + Melibiose [extracellular] → ADP [cytoplasm] + H+ [cytoplasm] + Melibiose [cytoplasm] + Phosphate [cytoplasm]
   Genes: (G_SCO0290 and G_SCO7165) or G_SCO1707

117. melibiitol transport in via symport (MELTt2)
   H+ [extracellular] + Melibiitol [extracellular] → H+ [cytoplasm] + Melibiitol [cytoplasm]

118. L-methionine transport via ABC system (METabc)
   ATP [cytoplasm] + H2O [cytoplasm] + L-Methionine [extracellular] → ADP [cytoplasm] + H+ [cytoplasm] + L-Methionine [cytoplasm] + Phosphate [cytoplasm]
   Genes: G_SCO6111 or G_SCO6455 or (SCL11.15c and SCL11.14c and SCL11.13c)
   MetaNetX MNXR101489

119. magnesium (+2) transport in via diffusion (MG2t)
   magnesium [extracellular] → magnesium [cytoplasm]
   Genes: SCI52.09 or SCP8.20c
   MetaNetX MNXR101507

120. Magnesium (Mg+2) ABC transporter  (uptake) (MG2uabc)
   ATP [cytoplasm] + H2O [cytoplasm] + magnesium [extracellular] → ADP [cytoplasm] + H+ [cytoplasm] + magnesium [cytoplasm] + Phosphate [cytoplasm]
   Genes: G_SCO3216 or SCC121.02c or G_SCO4332

121. Methylenomycin A transport via proton antiport (MMYAt)
   methylenomycin A [extracellular] ⇌ methylenomycin A [cytoplasm]
   Genes: G_SCO0295

122. Methylenomycin B transport via proton antiport (MMYBt)
   methylenomycin B [extracellular] ⇌ methylenomycin B [cytoplasm]
   Genes: G_SCO0295

123. mannitol transport via ABC system (MNLabc)
   ATP [cytoplasm] + H2O [cytoplasm] + D-Mannitol [extracellular] → ADP [cytoplasm] + H+ [cytoplasm] + D-Mannitol [cytoplasm] + Phosphate [cytoplasm]
   Genes: SCI7.17 and SCI7.18 and SCI7.16 and SCO4240

124. D-mannitol transport via PEP:PTS (MNLpts), EC 2.7.1.69
   D-Mannitol [extracellular] + Phosphoenolpyruvate [cytoplasm] → D-Mannitol 1-phosphate [cytoplasm] + Pyruvate [cytoplasm]
   Genes: malX and SC1A8A.10 and SCE19A.06 and SCE19A.07 and SCE22.13c
   MetaNetX MNXR101677

125. molybdate transport via ABC system (MOBDabc), EC 3.6.3.29
   ATP [cytoplasm] + H2O [cytoplasm] + Molybdate [extracellular] → ADP [cytoplasm] + H+ [cytoplasm] + Molybdate [cytoplasm] + Phosphate [cytoplasm]
   Genes: (SCH35.18c and SCH35.19c and SCH35.20c) or G_SCO0824
   MetaNetX MNXR101689

126. sodium proton antiporter (H:NA is 2) (NAt3_2)
   2 H+ [extracellular] + Sodium [cytoplasm] → 2 H+ [cytoplasm] + Sodium [extracellular]
   Genes: SCJ30.11c or SCF85.13 or nhaA or SC8E7.29
   MetaNetX MNXR101915

127. Oleandomycin transport via ABC system (OMYCINabc)
   ATP [cytoplasm] + H2O [cytoplasm] + oleandomycin [extracellular] → ADP [cytoplasm] + H+ [cytoplasm] + oleandomycin [cytoplasm] + Phosphate [cytoplasm]
   Genes: G_SCO2258 or G_SCO2306

128. Orotate transport via proton symport (2 H) (OROTt2_2)
   2 H+ [extracellular] + Orotate [extracellular] → 2 H+ [cytoplasm] + Orotate [cytoplasm]
   Genes: SC6A11.12

129. oxalate:formate transport via proton symport (OXOFORMATEt)
   H+ [extracellular] + oxalate:formate [extracellular] → H+ [cytoplasm] + oxalate:formate [cytoplasm]
   Genes: G_SCO6563

130. phenylacetaldehyde reversible transport via proton symport (PACALDt2r)
   H+ [extracellular] + Phenylacetaldehyde [extracellular] ⇌ H+ [cytoplasm] + Phenylacetaldehyde [cytoplasm]

131. phenylacetic acid transport via facilitated diffusion (PACt)
   Phenylacetic acid [cytoplasm] → phenylacetate [extracellular]

132. L-phenylalanine reversible transport via proton symport (PHEt2r)
   H+ [extracellular] + L-Phenylalanine [extracellular] ⇌ H+ [cytoplasm] + L-Phenylalanine [cytoplasm]
   Genes: SCE19A.14c
   MetaNetX MNXR102635

133. inorganic diphosphatase (one proton translocation) (PPA_1), EC 3.6.1.1
   H2O [cytoplasm] + Diphosphate [cytoplasm] → H+ [extracellular] + 2 Phosphate [cytoplasm]
   Genes: SCO3409 or hppA
   Rhea 24579; KEGG R00004; MetaNetX MNXR100808

134. Na+/Propionate symporter (PPAt4)
   Sodium [extracellular] + Propionate (n-C3:0) [extracellular] → Sodium [cytoplasm] + Propionate (n-C3:0) [cytoplasm]
   Genes: SC7E4.26c

135. propanoate transport via proton symport (PPAt6)
   H+ [extracellular] + Propionate (n-C3:0) [extracellular] ⇌ H+ [cytoplasm] + Propionate (n-C3:0) [cytoplasm]
   MetaNetX MNXR103092

136. purine ribonucleoside transport via facilitated diffusion (PRNt)
   purine ribonucleoside [extracellular] ⇌ purine ribonucleoside [cytoplasm]
   Genes: G_SCO0079

137. L-proline transport via ABC system (PROabc)
   ATP [cytoplasm] + H2O [cytoplasm] + L-Proline [extracellular] → ADP [cytoplasm] + H+ [cytoplasm] + Phosphate [cytoplasm] + L-Proline [cytoplasm]
   Genes: (SC2A6.15 and SC2A6.16 and SC2A6.17) or (SCO1621 and SCO1620)
   MetaNetX MNXR103210

138. putrescine transport via ABC system (PTRCabc), EC 3.6.3.31
   ATP [cytoplasm] + H2O [cytoplasm] + Putrescine [extracellular] → ADP [cytoplasm] + H+ [cytoplasm] + Phosphate [cytoplasm] + Putrescine [cytoplasm]
   Genes: SC8B7.10c and SC8B7.09c and SC8B7.08c and SC6A9.09c and SC8B7.11c
   MetaNetX MNXR103338

139. pyridoxamine import (PYDAMt)
   Pyridoxamine [extracellular] → Pyridoxamine [cytoplasm]

140. pyridoxine import (PYDXNt)
   Pyridoxine [extracellular] → Pyridoxine [cytoplasm]

141. pyridoxal import (PYDXt)
   Pyridoxal [extracellular] → Pyridoxal [cytoplasm]

142. phosphate transport via ABC system (uptake) (Piabc)
   ATP [cytoplasm] + H2O [cytoplasm] + Phosphate [extracellular] → ADP [cytoplasm] + H+ [cytoplasm] + 2 Phosphate [cytoplasm]
   Genes: (SCO4139 and SCO4140 and SCO4141 and SCO4142) or SCC42.09 or (SC1A2.23c and SC1A2.24c and SC1A2.25c)

143. Raffinose transport via ABC system (RAFFINabc)
   ATP [cytoplasm] + H2O [cytoplasm] + Raffinose [extracellular] → ADP [cytoplasm] + H+ [cytoplasm] + Phosphate [cytoplasm] + Raffinose [cytoplasm]
   Genes: G_SCO0290 and G_SCO7165

144. raffinose transport in via symport (RAFFINt2)
   H+ [extracellular] + Raffinose [extracellular] → H+ [cytoplasm] + Raffinose [cytoplasm]
   MetaNetX MNXR103416

145. undecylprodigiosin transport (REDt)
   undecylprodigiosin [cytoplasm] → undecylprodigiosin [extracellular]

146. D-ribose transport via ABC system (RIBabc), EC 3.6.3.17
   ATP [cytoplasm] + H2O [cytoplasm] + D-Ribose [extracellular] → ADP [cytoplasm] + H+ [cytoplasm] + Phosphate [cytoplasm] + D-Ribose [cytoplasm]
   Genes: G_SCO2406 or G_SCO6980 or G_SCO6981 or (SCC57A.17 and SCC57A.18 and SCC57A.20) or (SCAH10.24 and SCAH10.23 and SCAH10.22)
   MetaNetX MNXR104034

147. L-rhamnose transport via ABC system (RMNabc), EC 3.6.3.17
   ATP [cytoplasm] + H2O [cytoplasm] + L-Rhamnose [extracellular] → ADP [cytoplasm] + H+ [cytoplasm] + Phosphate [cytoplasm] + L-Rhamnose [cytoplasm]
   Genes: SCF43.20c and SCF43.21c and SCF43.19c and SCO0811
   MetaNetX MNXR138795

148. salicin transport via PEP:Pyr PTS (SALCpts)
   Phosphoenolpyruvate [cytoplasm] + Salicin [extracellular] → Pyruvate [cytoplasm] + Salicin 6-phosphate [cytoplasm]
   MetaNetX MNXR104266

149. D-sorbitol transport via ABC system (SBTabc)
   ATP [cytoplasm] + H2O [cytoplasm] + D-Sorbitol [extracellular] → ADP [cytoplasm] + H+ [cytoplasm] + Phosphate [cytoplasm] + D-Sorbitol [cytoplasm]
   Genes: SCI7.17 and SCI7.18 and SCI7.16 and SCO4240

150. L-serine reversible transport via proton symport (SERt2r)
   H+ [extracellular] + L-Serine [extracellular] ⇌ H+ [cytoplasm] + L-Serine [cytoplasm]
   MetaNetX MNXR104352

151. shikimate transport in via proton symport (SKMt2)
   H+ [extracellular] + Shikimate [extracellular] → H+ [cytoplasm] + Shikimate [cytoplasm]
   Genes: 2SCG2.23
   MetaNetX MNXR104393

152. sulfate transport in via proton symport (SO4t2)
   H+ [extracellular] + Sulfate [extracellular] → H+ [cytoplasm] + Sulfate [cytoplasm]
   Genes: SCE39.26
   MetaNetX MNXR104466

153. spermidine transport via ABC system (SPMDabc), EC 3.6.3.31
   ATP [cytoplasm] + H2O [cytoplasm] + Spermidine [extracellular] → ADP [cytoplasm] + H+ [cytoplasm] + Phosphate [cytoplasm] + Spermidine [cytoplasm]
   Genes: (G_SCO3454 or G_SCO3455 or G_SCO3456) and SC8B7.10c and SC8B7.09c and SC8B7.08c and SC6A9.09c and SC8B7.11c
   MetaNetX MNXR104494

154. succinate efflux via proton symport (SUCCt2b)
   H+ [cytoplasm] + Succinate [cytoplasm] → H+ [extracellular] + Succinate [extracellular]
   MetaNetX MNXR104622

155. tartrate/succinate antiporter (TARTRt7)
   Succinate [cytoplasm] + D-tartrate [extracellular] ⇌ Succinate [extracellular] + D-tartrate [cytoplasm]
   MetaNetX MNXR104723

156. ABC system transport of SufBCD with bound [4Fe-4S] cluster (SUFBCD4abc)
   ATP [cytoplasm] + H2O [cytoplasm] + SufBCD with bound [4Fe-4S] cluster [extracellular] → ADP [cytoplasm] + H+ [cytoplasm] + Phosphate [cytoplasm] + SufBCD with bound [4Fe-4S] cluster [cytoplasm]
   Genes: SCC22.04c or SCC22.06c or SCC22.07c

157. ABC system transport of SufBCD with two bound [2Fe-2S] clusters (SUFBCDabc)
   ATP [cytoplasm] + H2O [cytoplasm] + SufBCD with two bound [2Fe-2S] clusters [extracellular] → ADP [cytoplasm] + H+ [cytoplasm] + Phosphate [cytoplasm] + SufBCD with two bound [2Fe-2S] clusters [cytoplasm]
   Genes: SCC22.04c or SCC22.06c or SCC22.07c

158. sulfate transport via ABC system (SULabc), EC 3.6.3.25
   ATP [cytoplasm] + H2O [cytoplasm] + Sulfate [extracellular] → ADP [cytoplasm] + H+ [cytoplasm] + Phosphate [cytoplasm] + Sulfate [cytoplasm]
   Genes: G_SCO7680 or (SCH35.18c and SCH35.19c and SCH35.20c)
   MetaNetX MNXR104655

159. D-tartrate transport via proton symport (3 H) (TARTt2_3)
   3 H+ [extracellular] + D-tartrate [extracellular] → 3 H+ [cytoplasm] + D-tartrate [cytoplasm]

160. taurine transport via ABC system (TAURabc), EC 3.6.3.36
   ATP [cytoplasm] + H2O [cytoplasm] + Taurine [extracellular] → ADP [cytoplasm] + H+ [cytoplasm] + Phosphate [cytoplasm] + Taurine [cytoplasm]
   Genes: G_SCO6094 or (SC8G12.20 and SC8G12.21 and SC8G12.22)
   MetaNetX MNXR104732

161. tellurite transport via facilitated diffusion (TELUt)
   dimethyl telluride [extracellular] ⇌ dimethyl telluride [cytoplasm]
   Genes: G_SCO0562 or G_SCO0892 or G_SCO1963 or G_SCO2366 or G_SCO6313

162. Tellurite transport via facilitated diffusion (TELt)
   ethyl tellurac [extracellular] ⇌ ethyl tellurac [cytoplasm]
   Genes: G_SCO1617 or G_SCO4795

163. thymidine transport in via proton symport, reversible (THMDt2)
   H+ [extracellular] + Thymidine [extracellular] ⇌ H+ [cytoplasm] + Thymidine [cytoplasm]
   MetaNetX MNXR104818

164. thiamine transport via ABC system (THMabc)
   ATP [cytoplasm] + H2O [cytoplasm] + Thiamin [extracellular] → ADP [cytoplasm] + H+ [cytoplasm] + Phosphate [cytoplasm] + Thiamin [cytoplasm]
   Genes: SC1A9.13 or (SC6A9.19c and SC6A9.20c and SC6A9.21c)
   MetaNetX MNXR104827, MNXR138862

165. Thiamine transport via proton symport (THMmfs)
   H+ [extracellular] + Thiamin [extracellular] ⇌ H+ [cytoplasm] + Thiamin [cytoplasm]
   Genes: SC3C8.03c

166. L-threonine efflux transport via proton antiport (THRt2)
   H+ [extracellular] + L-Threonine [cytoplasm] → H+ [cytoplasm] + L-Threonine [extracellular]
   Genes: SCD10.06 or SCE94.13

167. THYMINE transport via ABC system (THYMabc)
   ATP [cytoplasm] + H2O [cytoplasm] + Thymine [extracellular] → ADP [cytoplasm] + H+ [cytoplasm] + Phosphate [cytoplasm] + Thymine [cytoplasm]

168. tetraphenylphosphonium transport via facilitated diffusion (TPPt)
   tetraphenylphosphonium [extracellular] → tetraphenylphosphonium [cytoplasm]
   Genes: G_SCO2898 or G_SCO3164 or G_SCO3297 or G_SCO4592 or G_SCO5210 or G_SCO5531 or G_SCO5851 or G_SCO6376 or G_SCO7394

169. trehalose transport via ABC system (TREabc)
   ATP [cytoplasm] + H2O [cytoplasm] + Trehalose [extracellular] → ADP [cytoplasm] + H+ [cytoplasm] + Phosphate [cytoplasm] + Trehalose [cytoplasm]
   Genes: (SCI7.04c and SCI7.05c and SCI39.29c) or (SCO6602 and SCO6603 and SCO6601)
   MetaNetX MNXR138881

170. trehalose transport via PEP:PTS (TREpts), EC 2.7.1.69
   Phosphoenolpyruvate [cytoplasm] + Trehalose [extracellular] → Pyruvate [cytoplasm] + alpha,alpha'-Trehalose 6-phosphate [cytoplasm]
   Genes: malX and SC1A8A.10 and SCE19A.06 and SCE19A.07 and SCE22.13c
   MetaNetX MNXR138882

171. L-tryptophan reversible transport via proton symport (TRPt2r)
   H+ [extracellular] + L-Tryptophan [extracellular] ⇌ H+ [cytoplasm] + L-Tryptophan [cytoplasm]
   Genes: SCE19A.14c
   MetaNetX MNXR104950

172. tungstate transport via ABC system (TUNGSabc)
   ATP [cytoplasm] + H2O [cytoplasm] + Tungstate [extracellular] → ADP [cytoplasm] + H+ [cytoplasm] + Phosphate [cytoplasm] + Tungstate [cytoplasm]
   Genes: SCH35.18c and SCH35.19c and SCH35.20c

173. L-tyrosine reversible transport via proton symport (TYRt2r)
   H+ [extracellular] + L-Tyrosine [extracellular] ⇌ H+ [cytoplasm] + L-Tyrosine [cytoplasm]
   Genes: SCE19A.14c
   MetaNetX MNXR105003

174. uracil transport in via proton symport, reversible (URAt2)
   H+ [extracellular] + Uracil [extracellular] ⇌ H+ [cytoplasm] + Uracil [cytoplasm]
   Genes: SCL6.07
   MetaNetX MNXR105148

175. L-valine transport via ABC system (VALabc)
   ATP [cytoplasm] + H2O [cytoplasm] + L-Valine [extracellular] → ADP [cytoplasm] + H+ [cytoplasm] + Phosphate [cytoplasm] + L-Valine [cytoplasm]
   Genes: (SCF42.19c and SCF42.20c and SCF42.17c and SCF42.18c and SCF42.16c) or (SC7H2.25 and SC7H2.26 and SC7H2.23 and SC7H2.24 and SC7H2.22) or (SC8A11.09 and SC8A11.10 and SC8A11.11 and SC8A11.12 and SC8A11.13)
   MetaNetX MNXR105187

176. L-valine transport via proton symport (VALt2r)
   H+ [extracellular] + L-Valine [extracellular] ⇌ H+ [cytoplasm] + L-Valine [cytoplasm]
   MetaNetX MNXR105188

177. Vanillate/proton symport transport (VANK)
   H+ [extracellular] + Vanillate [extracellular] ⇌ H+ [cytoplasm] + Vanillate [cytoplasm]

178. xanthine transport in via proton symport (XANt2)
   H+ [extracellular] + Xanthine [extracellular] → H+ [cytoplasm] + Xanthine [cytoplasm]
   Genes: SC9G1.02 or SC9G1.04
   MetaNetX MNXR105227

179. Thiamine pyrophosphate transport via ABC system (XYLBabc)
   ATP [cytoplasm] + H2O [cytoplasm] + xylobiose [extracellular] → ADP [cytoplasm] + H+ [cytoplasm] + Phosphate [cytoplasm] + xylobiose [cytoplasm]
   Genes: G_SCO7028 and G_SCO7029 and G_SCO7030

180. D-xylose transport via ABC system (XYLabc)
   ATP [cytoplasm] + H2O [cytoplasm] + D-Xylose [extracellular] → ADP [cytoplasm] + H+ [cytoplasm] + Phosphate [cytoplasm] + D-Xylose [cytoplasm]
   MetaNetX MNXR115654

181. D-xylose transport via proton symport (XYLt2)
   H+ [extracellular] + D-Xylose [extracellular] → H+ [cytoplasm] + D-Xylose [cytoplasm]
   MetaNetX MNXR123977

182. Transport of S-Adenosyl-L-methionine via ABC system (AMEt)
   ATP [cytoplasm] + Calcium [extracellular] + H2O [cytoplasm] → ADP [cytoplasm] + Calcium [cytoplasm] + H+ [cytoplasm] + Phosphate [cytoplasm]
   Genes: G_SCO4104 or G_SCO5481

183. calcium (Ca+2) transport in/out via proton antiport (CA2t4)
   Calcium [cytoplasm] + H+ [extracellular] ⇌ Calcium [extracellular] + H+ [cytoplasm]
   Genes: SCC54.22c

184. calcium-transporting ATPase (CA2abc1), EC 3.6.3.8
   ATP [cytoplasm] + Calcium [extracellular] + H2O [cytoplasm] → ADP [cytoplasm] + Calcium [cytoplasm] + H+ [cytoplasm] + Phosphate [cytoplasm]
   Genes: G_SCO3216 or G_SCO4332
   MetaNetX MNXR96435

185. Arginine/agmatine antiport (ARGAGMt7)
   Agmatine [cytoplasm] + L-Arginine [extracellular] ⇌ Agmatine [extracellular] + L-Arginine [cytoplasm]
   Genes: SC5C7.13

186. L-arginine transport out via proton antiport (ARGt3)
   L-Arginine [cytoplasm] + H+ [extracellular] → L-Arginine [extracellular] + H+ [cytoplasm]
   Genes: SC5F8.18

187. Arsenite influx via ABC system (ASO3abc)
   arsenite [extracellular] + ATP [cytoplasm] + H2O [cytoplasm] → ADP [cytoplasm] + arsenite [cytoplasm] + H+ [cytoplasm] + Phosphate [cytoplasm]
   Genes: G_SCO2128

188. arsenite efflux via ATP hydrolysis (ASO3t8)
   arsenite [cytoplasm] + ATP [cytoplasm] + H2O [cytoplasm] → ADP [cytoplasm] + arsenite [extracellular] + H+ [cytoplasm] + Phosphate [cytoplasm]
   Genes: (G_SCO3698 or G_SCO6837) and (SC9H11.21c or SCH17.11 or SCH17.12 or G_SCO2128)

189. cobalt transport in via permease (no H+) (COBALT2t)
   Co2+ [extracellular] → Co2+ [cytoplasm]
   Genes: SCI52.09 or SCP8.20c

190. cobalt (Co+2) transport out via proton antiport (COBALT2t3)
   Co2+ [cytoplasm] + H+ [extracellular] → Co2+ [extracellular] + H+ [cytoplasm]
   Genes: SCC105.03c or G_SCO3024 or G_SCO3521 or 3SCF60.08c or SCBAC36F5.21 or SCC105.03c or SC5F2A.34c

191. Cobalt transport via ABC system (COBALTabc)
   ATP [cytoplasm] + Co2+ [extracellular] + H2O [cytoplasm] → ADP [cytoplasm] + Co2+ [cytoplasm] + H+ [cytoplasm] + Phosphate [cytoplasm]
   Genes: (G_SCO2324 or G_SCO5958 or G_SCO5959 or G_SCO5960 or G_SCO6720) and G_SCO2323 and G_SCO2325

192. cytochrome bc1c complex (reductase, menaquinol: 2 protons) (CYO2a)
   2 Ferricytochrome c [cytoplasm] + 6 H+ [cytoplasm] + Menaquinol 9 [cytoplasm] → 2 Ferrocytochrome c [cytoplasm] + 6 H+ [extracellular] + Menaquinone 9 [cytoplasm]
   Genes: SCO2150 and SCO2149 and (qcrB3 or SCO2148 or SCO7120)

193. NADH dehydrogenase (menaquinone-9 & 3 protons) (NADH17b), EC 1.6.5.3
   4 H+ [cytoplasm] + Menaquinone 9 [cytoplasm] + NADH [cytoplasm] → 3 H+ [extracellular] + Menaquinol 9 [cytoplasm] + NAD+ [cytoplasm]
   Genes: (SCO4562 or SCO4599) and (SCO4563 or SCO4600) and SCO4564 and (SCO3392 or SCO4565) and SCO4566 and (SCO4567 or SC4B5.10c) and SCO4568 and (SCO4569 or SCO4602) and (SCO4570 or SCO4603) and (SCO4571 or SCO4604) and (SCO4572 or SCO4605) and (SCO4573 or SCO4606 or SC6F7.07) and (SCO4574 or SCO4607) and (SCO4575 or SCO4608 or G_SCO6956)
   Rhea 29238; KEGG R02163; MetaNetX MNXR101870

194. L-cysteine uptake via ABC system (CYSabc), EC 3.6.3.21
   ATP [cytoplasm] + L-Cysteine [extracellular] + H2O [cytoplasm] → ADP [cytoplasm] + L-Cysteine [cytoplasm] + H+ [cytoplasm] + Phosphate [cytoplasm]
   Genes: SCO3947
   MetaNetX MNXR97025

195. L-cysteine export via ABC system (CYSabc2)
   ATP [cytoplasm] + L-Cysteine [cytoplasm] + H2O [cytoplasm] → ADP [cytoplasm] + L-Cysteine [extracellular] + H+ [cytoplasm] + Phosphate [cytoplasm]
   Genes: SCO3947

196. L-cysteine export via facilitated transport (CYSt)
   L-Cysteine [cytoplasm] → L-Cysteine [extracellular]
   Genes: SCC57A.27c

197. manganese (Mn+2) transport out via proton antiport (MN2t3)
   H+ [extracellular] + Mn2+ [cytoplasm] → H+ [cytoplasm] + Mn2+ [extracellular]
   Genes: 3SCF60.08c or SCBAC36F5.21 or SCC105.03c or SC5F2A.34c

198. manganese (Mn+2) transport in via proton symport (MNt2)
   H+ [extracellular] + Mn2+ [extracellular] → H+ [cytoplasm] + Mn2+ [cytoplasm]
   Genes: 2SCK36.16
   MetaNetX MNXR101681

199. nickel (+2) transport in via permease (no H+) (NI2t)
   nickel [extracellular] → nickel [cytoplasm]
   Genes: SCI52.09 or SCP8.20c

200. nickle (Ni+2) transport out via proton antiport (NI2t3)
   H+ [extracellular] + nickel [cytoplasm] → H+ [cytoplasm] + nickel [extracellular]
   Genes: 3SCF60.08c or SCBAC36F5.21 or SCC105.03c or SC5F2A.34c

201. nickel transport via ABC system (uptake) (Niabc)
   ATP [cytoplasm] + H2O [cytoplasm] + nickel [extracellular] → ADP [cytoplasm] + H+ [cytoplasm] + nickel [cytoplasm] + Phosphate [cytoplasm]
   Genes: (G_SCO5961 and SC9B5.21 and SC9B5.19 and SC9B5.20 and SC9B5.18) or SCC121.02c

202. nitrite transport in via proton symport, reversible (NO2t2r)
   H+ [extracellular] + Nitrite [extracellular] ⇌ H+ [cytoplasm] + Nitrite [cytoplasm]
   Genes: SCE59.18c or SCJ12.25c
   MetaNetX MNXR101984, MNXR101985

203. nitrate transport in via nitrite antiport (NO3t7)
   Nitrite [cytoplasm] + Nitrate [extracellular] → Nitrite [extracellular] + Nitrate [cytoplasm]
   Genes: SCE59.18c or G_SCO3809 or SCJ12.25c
   MetaNetX MNXR101995

204. zinc (Zn+2) transport out via proton antiport (ZN2t3)
   H+ [extracellular] + Zinc [cytoplasm] → H+ [cytoplasm] + Zinc [extracellular]
   Genes: SCC105.03c or G_SCO3024 or G_SCO3521 or 3SCF60.08c or SCBAC36F5.21 or SCC105.03c or SC5F2A.34c

205. zinc (Zn+2) transport via ABC system (ZNabc), EC 3.6.3.5
   ATP [cytoplasm] + H2O [cytoplasm] + Zinc [extracellular] → ADP [cytoplasm] + H+ [cytoplasm] + Phosphate [cytoplasm] + Zinc [cytoplasm]
   Genes: (SCF76.16 and SCF76.15c and SCF76.13c) or (SCC121.09 and SCC121.10 and SCC121.08)
   MetaNetX MNXR105277, MNXR105281

Boundary reactions, extracellular, leaves the system: DARABINOSE.